Text mining of the figure suggests these Homo sapiens genes: PARP4, PARP1, MCL1, PARP12, DBI, TNKS2, TP53, TIPARP, PARP8, PARP2, PARP16, PARP6, TNKS, PARP11, PARP9, PARP10, PARP14, PARP3, PARP15

Caption: Mechanistic scheme outlining how ACBPs induce apoptosis.
Paper: Anticancer bioactive peptides suppress human colorectal tumor cell growth and induce apoptosis via modulating the PARP-p53-Mcl-1 signaling pathway. Li-ya Su, et al. Acta Pharmacol Sin. 2015 Dec;36(12):1514-1519. PMC4816232, Figure 5
Pathway figure: Mechanistic scheme outlining how ACBPs induce apoptosis
